Complex: TBK1-TRAF6 complex
Species: Homo sapiens
Database: CORUM
Description: Zika virus NS5 protein interacts with TBK1 and leads to less TBK1 in complex with TRAF6. This indicates that NS5 antagonizes IFN production through inhibiting the activation of TBK1.
Functions: pattern recognition receptor signaling pathway; modulation by virus of host process; RIG-I signaling pathway; innate immune response; defense response to virus
Cell line: HEK293T cells
Purification: anti tag coimmunoprecipitation
Reference: PMID 30530224

Subunits (2):
- TBK1 (TANK binding kinase 1): Serine/threonine-protein kinase TBK1
- TRAF6 (TNF receptor associated factor 6): TNF receptor-associated factor 6
